S1P receptor signal transduction
Organism: Rattus norvegicus. WikiPathways WP1312.
This pathway was inferred from Homo sapiens pathway WP26 (r79950)] with a 100.0% conversion rate.
Classified as: G protein mediated signaling pathway; sphingosine 1-phosphate signaling pathway

Metabolism of sphingomyelin by the sphingomyelinase, ceramidase (Cer'ase) and the sphingosine kinase (SK) enzymes results in formation of S1P and receptor activation. Autocrine and paracrine modes of receptor activation have been implied but have yet to be rigorously proven. Critical signaling molecules, such as phospholipase C (PLC), ERK, PI3K, and Akt are activated. Active Akt binds to the receptor and phosphorylates the third intracellular loop, which is essential for Rac activation.

Representation of Figure  2. from T. Hla, et al. 2001, Science, 294, pg. 1877

Interactions (the order is not curated; it follows the arrows of the diagram):
1. (Sphk1, Sphk2, Asah1, Smpd2) leads to S1pr1
2. S1pr1 leads to Racgap1 (dashed line)
3. S1pr1 leads to (Gnai1, Gnai2, Gnai3)
4. (Gnai1, Gnai2, Gnai3) leads to (Plcb1, Plcb2, Plcb3)
5. (Gnai1, Gnai2, Gnai3) leads to Pik3c2b
6. (Gnai1, Gnai2, Gnai3) leads to (Mapk3, Mapk1, Mapk6, Mapk4, LOC100912585, Mapk12)
7. Pik3c2b leads to (Akt1, Akt2, Akt3)
8. (Akt1, Akt2, Akt3) leads to S1pr1

Also drawn, without a connecting line: (S1pr2, S1pr3, S1pr5)

Genes and proteins (25): Sphk1, Sphk2, Asah1, Smpd2, S1pr1, S1pr2, S1pr3, S1pr5, Plcb1, Plcb2, Plcb3, Mapk3, Mapk1, Mapk6, Mapk4, LOC100912585, Mapk12, Gnai1, Gnai2, Gnai3, Akt1, Akt2, Akt3, Pik3c2b, Racgap1

Diagram labels: GPCRs similar to S1P
References:
- Hla T et al. (2001) Lysophospholipids--receptor revelations. Science. PMID 11729304